Simplexvirus alkaline nuclease
KEGG ortholog K26512
Symbol: UL12
EC: 3.1.-.-

Functional classification
KEGG Orthology (KO) > Brite Hierarchies > Viral protein families > Viral proteins
Viral proteins > dsDNA viruses > Human herpes simplex virus 1/2

References
McGeoch DJ et al. DNA sequence of the region in the genome of herpes simplex virus type 1 containing the exonuclease gene and neighbouring genes. Nucleic Acids Res 14:3435-48 (1986) PMID:3010237
Goldstein JN and Weller SK. The exonuclease activity of HSV-1 UL12 is required for in vivo function. Virology 244:442-57 (1998) PMID:9601512
